MNXR200561: L-galactose:proton symport

Reaction: PMF (MNXM01) [side 1] + aldehydo-L-galactose (MNXM1136357) [side 1] = PMF (MNXM01) [side 2] + aldehydo-L-galactose (MNXM1136357) [side 2]
Mass and charge balanced. Transport between compartments.
Compounds:
- PMF (MNXM01; mnx:PMF), H, charge 1, SMILES [H+]
- aldehydo-L-galactose (MNXM1136357; chebi:37617), C6H12O6, charge 0, SMILES O=C[C@@H](O)[C@H](O)[C@H](O)[C@@H](O)CO

The same reaction in each source database:
- MetaCyc RXN0-7222 (L-galactose:proton symport): L-galactose [outside] + H+ [outside] <=> L-galactose [inside] + H+ [inside]
